Data on one enzyme class from the literature (BRENDA)
Reaction and mechanism in Withania somnifera: UDP-alpha-D-glucose + a 27-hydroxysteroid = UDP + a sterol 27-beta-D-glucoside (enzyme transferes beta-D-glucose to beta-OH present at C-20, C-21 and C-27 positions in sterols/withanolides, provided the sterol posesses a 17beta-OH group. Does not glycosylate sterols at the C-3 position) [Madina 2007]
Natural substrates and products in Withania somnifera: can conjugate glucose to C-27 position in the withanolide lactone ring and to higher positions in sterols using UDP-glucose as glucose donor, activity is enhanced following the application of salicylic acid and decreased rapidly on exposure of the plants to heat shock, suggesting a functional role of the enzyme in biotic and abiotic stresses [Madina 2007]
Substrates and products in Withania somnifera: UDP-glucose can not be replaced by UDP-galactose [Madina 2007]; UDP-alpha-D-glucose + 17alpha-hydroxywithaferin -> UDP + 27-O-(beta-D-glucopyranosyl)-17alpha-hydroxywithaferin [Madina 2007]; UDP-alpha-D-glucose + 17alpha-hydroxywithaferin A -> UDP + 27-O-(beta-D-glucopyranosyl)-17alpha-hydroxywithaferin A (15% of the activity with testosterone as substrate) [Madina 2007]; UDP-alpha-D-glucose + 21-hydroxyprogesterone -> UDP + 3,20-dioxopregn-4-en-21-yl beta-D-glucopyranoside (13% of the activity with testosterone as substrate) [Madina 2007]; UDP-alpha-D-glucose + 27-hydroxywithanone -> UDP + 27-O-(beta-D-glucopyranosyl)-27-hydroxywithanone (15% of the activity with testosterone as substrate) [Madina 2007]; UDP-alpha-D-glucose + 5alpha,6beta,17alpha,27-tetrahydroxywithanolide -> UDP + 27-O-(beta-D-glucopyranosyl)-5alpha,6beta,17alpha,27-tetrahydroxywithanolide (23% of the activity with testosterone as substrate) [Madina 2007]; UDP-alpha-D-glucose + hydrocortisone -> UDP + 11beta,17-dihydroxy-3,20-dioxopregn-4-en-21-yl beta-D-glucopyranoside (11% of the activity with testosterone as substrate) [Madina 2007]; UDP-alpha-D-glucose + withanolide A -> UDP + 20-O-(beta-D-glucopyranosyl)-withanolide A (21% of the activity with testosterone as substrate) [Madina 2007]; UDP-alpha-D-glucose + withanolide U -> UDP + 20-O-(beta-D-glucopyranosyl)-withanolide U (17% of the activity with testosterone as substrate) [Madina 2007]; UDP-glucose + estradiol -> UDP + ? (41% of the activity with testosterone as substrate) [Madina 2007]; UDP-glucose + testosterone -> UDP + testosterone-17-yl beta-D-glucopyranoside (100% of activity) [Madina 2007]
Inhibitors (-) in Withania somnifera: Triton X-100 [Madina 2007]
KM in Withania somnifera: 0.01 mM for (5alpha, 6beta,17alpha)-5,6,17,27-tetrahydroxywithanolide (pH 8.0, 30°C) [Madina 2007]; 0.02 mM for UDP-glucose (pH 8.0, 30°C) [Madina 2007]; 0.04 mM for estradiol (pH 8.0, 30°C) [Madina 2007]; 0.05 mM for withanolide U (pH 8.0, 30°C) [Madina 2007]; 0.07 mM for 21beta-hydroxy progesterone (pH 8.0, 30°C) [Madina 2007]; 0.11 mM for 27-hydroxywithanone (pH 8.0, 30°C) [Madina 2007]; 0.11 mM for withanolide A (pH 8.0, 30°C) [Madina 2007]; 0.17 mM for testosterone (pH 8.0, 30°C) [Madina 2007]; 0.17 mM for 17alpha-hydroxywithaferin (pH 8.0, 30°C) [Madina 2007]
Localisation in Withania somnifera: cytosol [Madina 2007]
Source tissue in Withania somnifera: leaf [Madina 2007]
Subunits in Withania somnifera: monomer (1 * 52000, SDS-PAGE, native mass by gel filtration) [Madina 2007]
Molecular weight in Withania somnifera: 52000 Da (gel filtration, SDS-PAGE) [Madina 2007]
pH optimum in Withania somnifera: 8 [Madina 2007]
pH range in Withania somnifera: 7-9 (half maximum activity at pH 7 and 9) [Madina 2007]
Temperature optimum in Withania somnifera: 30 °C [Madina 2007]
pI in Withania somnifera: 4.8 (chromatofocusing) [Madina 2007]

Enzyme: EC 2.4.1.385: sterol 27-beta-glucosyltransferase.
Protein in Withania somnifera: studied in [Madina 2007]
Names used in Withania somnifera: distinct from EC 2.4.1.173, does not glycosylate sterols at the C-3 position [Madina 2007]

References:
[Madina 2007] Madina, B.R.; Sharma, L.K.; Chaturvedi, P.; Sangwan, R.S.; Tuli, R. Purification and characterization of a novel glucosyltransferase specific to 27beta-hydroxy steroidal lactones from Withania somnifera and its role in stress responses (2007), Biochim. Biophys. Acta, 1774, 1199-1207.